cis-3-hydroxytetradec-4-enoyl-coa (cpd16613) in ModelSEED biochemistry

Formed in:
- H2O + trans,cis-tetradec-2,4-enoyl-coa <=> cis-3-hydroxytetradec-4-enoyl-coa (rxn12267)
Consumed in:
- NAD + cis-3-hydroxytetradec-4-enoyl-coa <=> NADH + cis-3-oxotetradec-4-enoyl-coa (rxn12268)